De novo biosynthesis of purine nucleotides
Organism: Saccharomyces cerevisiae. WikiPathways WP203.
Classified as: de novo purine biosynthetic pathway; nucleotide metabolic pathway

Purine nucleotides participate in many aspects of cellular metabolism including the structure of DNA and RNA, serving as enzyme cofactors, functioning in cellular signaling, acting as phosphate group donors, and generating cellular energy. Maintenance of the proper balance of intracellular pools of these nucleotides is critical to normal function. This occurs through a combination of de novo biosynthesis and salvage pathways for pre-existing purine bases, nucleosides and nucleotides.

The de novo biosynthetic pathway for purine nucleotides is highly conserved among organisms, but its regulation and the organization of the genes encoding the enzymes vary. This fourteen step pathway contains ten steps that branch at IMP to form AMP and GMP, each in two steps. Regulation of the pathway has been well studied in microbes such as Escherichia coli, Bacillus subtilis and Saccharomyces cerevisiae, but little is known about its regulation in higher eukaryotes (metazoa, and plants).

Source: yeastgenome.org

How the pathway is wired (the order is not curated; it follows the arrows of the diagram):
1. 5-phospho-α-D-ribose 1-diphosphate + (L-glutamine, H₂O) => 5-phospho-β-D-ribosylamine + (L-glutamate, diphosphate) (catalysed by ADE4)
2. 5-phospho-β-D-ribosylamine + (L-glycine, ATP) => 5-phospho-β-D-ribosyl-glycineamide + (H⁺, ADP, phosphate) (catalysed by ADE5,7 (ADE57))
3. 5-phospho-β-D-ribosyl-glycineamide + 10-formyl-THF => 5-phosphoribosyl-N-formylglycineamidine + THF (catalysed by ADE8)
4. 5-phosphoribosyl-N-formylglycineamidine + (L-glutamine, ATP, H₂O) => 5-phosphoribosyl-N-formylglycineamidine + (ADP, L-glutamate, phosphate, H⁺) (catalysed by ADE6)
5. 5-phosphoribosyl-N-formylglycineamidine + ATP => 5-aminoimidazole ribonucleotide (catalysed by ADE5,7 (ADE57))
6. 5-aminoimidazole ribonucleotide => 1-(5-phosphoribosyl)-4-carboxy-5-aminoimidazole + CO₂ + H⁺ (catalysed by ADE2)
7. 1-(5-phosphoribosyl)-4-carboxy-5-aminoimidazole + (ATP, L-aspartate) => 5'-P-ribosyl-4-(N-succinocarboxamide)-5-aminoimidazole + (phosphate, ADP, H⁺) (catalysed by ADE1)
8. 5'-P-ribosyl-4-(N-succinocarboxamide)-5-aminoimidazole => AICAR + fumarate (catalysed by ADE13)
9. AICAR + 10-formylTHF => 5-formamido-1-(5-phospho-D-ribosyl)imidazole-4-carboxamide + THF (catalysed by (ADE16, ADE17))
10. 5-formamido-1-(5-phospho-D-ribosyl)imidazole-4-carboxamide => IMP + H₂O (catalysed by (ADE16, ADE17))
11. IMP + (H₂O, NAD+) => xanthosine-5-phosphate + (NADH, H⁺) (catalysed by (IMD4, IMD2, IMD3))
12. IMP + (GTP, L-aspartate) => adenylo-succinate + (GDP, phosphate, H⁺) (catalysed by ADE12)
13. xanthosine-5-phosphate + (ATP, L-glutamine, H₂O) => GMP + (L-glutamate, diphosphate, AMP, H⁺) (catalysed by GUA1)
14. GMP => GDP + ADP + ATP (catalysed by GUK1 (YNK1))
15. GDP -> dGDP + oxidized thioredoxin (H₂O) (catalysed by (RNR3, RNR1, RNR2, RNR4); promoted by reduced thioredoxin)
16. GDP + ATP => GTP + ADP (catalysed by YNK1)
17. dGDP + ATP => dGTP + ADP (catalysed by YNK1)
18. GTP -> dGTP + (formate, H⁺) + (H₂O, CO₂)
19. adenylo-succinate => AMP + fumarate (catalysed by ADE13)
20. AMP => ADP + ATP (catalysed by (ADK2, ADK1))
21. ADP + reduced thioredoxin => dADP + oxidized thioredoxin (H₂O) (catalysed by (RNR3, RNR2, RNR1, RNR4))
22. dADP + ATP -> dATP + ADP (catalysed by YNK1)
23. [Glycine biosynthesis] -> L-glycine
24. ATP + (formate, H⁺) -> dATP + (H₂O, CO₂)

Also drawn, without a connecting line: (phosphate, ADP, H⁺)

Members (21): ADE13, YNK1, ADE16, ADE8, ADK2, ADK1, RNR3, ADE57, ADE6, ADE2, RNR1, ADE12, ADE1, RNR2, IMD4, GUA1, IMD2, IMD3, RNR4, ADE17, ADE4

Compounds: IMP, ADP, 5-phospho-β-D-ribosyl-glycineamide, L-glutamate, dGDP, ATP, NADH, 5-phosphoribosyl-N-formylglycineamidine, L-glutamine, GDP, L-glycine, THF, H⁺, phosphate, diphosphate, GTP, dGTP, 10-formylTHF, AICAR, xanthosine-5-phosphate, formate, 5-formamido-1-(5-phospho-D-ribosyl)imidazole-4-carboxamide, GMP, 10-formyl-THF, 5-phospho-α-D-ribose 1-diphosphate, H₂O, 5-phospho-β-D-ribosylamine, CO₂, 5-aminoimidazole ribonucleotide, 1-(5-phosphoribosyl)-4-carboxy-5-aminoimidazole, L-aspartate, AMP, 5'-P-ribosyl-4-(N-succinocarboxamide)-5-aminoimidazole, fumarate, NAD+, dADP, adenylo-succinate, dATP

Linked pathways: Glycine biosynthesis
References:
- Rébora K et al. (2001) Yeast AMP pathway genes respond to adenine through regulated synthesis of a metabolic intermediate. Mol Cell Biol. PMID 11689683
- Escobar-Henriques M et al. (2001) Transcriptional regulation of the yeast gmp synthesis pathway by its end products. J Biol Chem. PMID 11035032
- superpathway of purine nucleotides de novo biosynthesis II YeastPathways. URL https://pathway.yeastgenome.org/YEAST/NEW-IMAGE?type=PATHWAY&object=DENOVOPURINE2-PWY
- Rébora K et al. (2005) Revisiting purine-histidine cross-pathway regulation in Saccharomyces cerevisiae: a central role for a small molecule. Genetics. PMID 15744050
- Senecoff JF et al. (1996) De novo purine synthesis in Arabidopsis thaliana. II. The PUR7 gene encoding 5'-phosphoribosyl-4-(N-succinocarboxamide)-5-aminoimidazole synthetase is expressed in rapidly dividing tissues. Plant Physiol. PMID 8938402
- White RH (1997) Purine biosynthesis in the domain Archaea without folates or modified folates. J Bacteriol. PMID 9150241
- Wang L et al. (2001) Novel deoxynucleoside-phosphorylating enzymes in mycoplasmas: evidence for efficient utilization of deoxynucleosides. Mol Microbiol. PMID 11737647
- Meng LM et al. (1990) Autoregulation of PurR repressor synthesis and involvement of purR in the regulation of purB, purC, purL, purMN and guaBA expression in Escherichia coli. Eur J Biochem. PMID 2404765